Pathway figure: The Wnt pathway
Paper: Nuclear Regulation of Wnt/β-Catenin Signaling: It’s a Complex Situation. Christin C. Anthony, et al. Genes (Basel). 2020 Aug;11(8):886. PMC7465203, Figure 1
Automatic matches of the figure's words to Homo sapiens gene names (unchecked): APC, CTNNB1, LRP6, LRP5

Caption: Model of the Wnt pathway. (a)—ln the absence of Wnt ligand, the β-catenin β destruction complex maintains low cytoplasmic levels of β-catenin. (b)—In the presence of Wnt ligand, the signalosome is assembled and the β-catenin degradation is disrupted. Entry of β-catenin into the nucleus promotes the formation of the enhanceosome to drive the transcription of Wnt target genes. See text for more details.
